Curated chemical-gene interactions, Comparative Toxicogenomics Database
Organism: Rattus norvegicus

Interactions in context:
- [the compound binds to and results in decreased activity of RPE65 protein] which results in decreased abundance of Retinaldehyde (PMID 16411761)

Compound: 3,7,11-trimethyldodeca-2,6,10-trienoic acid hexadecylamide (MeSH C509502)
